Type: synthetic organic

Targets:
1. receptor interacting serine/threonine kinase 1 [RIPK1] (inhibitor, inhibition; pIC50 8.2; human; PMID 31223438)
2. receptor interacting serine/threonine kinase 1 [RIPK1] (inhibitor, inhibition; pIC50 9.3; human; PMID 31223438)

Ligand: GSK3145095